Organism: Homo sapiens

Regulation collected from pathway and interaction resources:
OSM (Oncostatin-M) activates [this gene product] [CellCall, CellTalkDB, DLRP, Fantom5, Guide2Pharma, HPMR, HPRD, Kirouac2010, Ramilowski2015, SIGNOR, STRING, SignaLink3, UniProt, Wang, connectomeDB2020, iTALK; PMID 8999038, 10854424, 10997905, 16286453, 23331499]
IL31 (Interleukin-31) activates [this gene product] [CellTalkDB, Fantom5, Guide2Pharma, HPMR, Ramilowski2015, SIGNOR, SignaLink3, UniProt, Wang, connectomeDB2020, iTALK; PMID 15184896, 15194700, 16286453, 23331499]
JAK1 (Tyrosine-protein kinase JAK1) acts on [this gene product] [HPRD, PhosphoPoint; PMID 10586060]
JAK2 (Tyrosine-protein kinase JAK2) acts on [this gene product] [HPRD, PhosphoPoint; PMID 10586060]
Signalling regulators without a cited paper, each inhibits [this gene product]: CBL, CBLB, CBLC, PTPN6, SOCS1, SOCS2, SOCS3, SOCS4, SOCS5, SOCS7 [Wang]
AR (Androgen receptor) regulates transcription of [this gene product] [HTRIdb; PMID 20610535]
Binding partners, no direction known: ERBB2 [BioGRID, Lit-BM-17; PMID 11821958, 25241761]

Intercellular roles and location: adhesion, cell adhesion, cell surface, extracellular, intracellular, plasma membrane, plasma membrane transmembrane, receptor, transmembrane, transmembrane predicted
NetPath pathways: Oncostatin-M (OSM)
SignaLink pathways: JAK/STAT

Target: OSMR
Identifier: Q99650
Protein name: Oncostatin-M-specific receptor subunit beta